quiannulatene (cpd39326) in ModelSEED biochemistry

formula C25H40, charge 0; SMILES CC1=C2C[C@]3(C)CC[C@@H](C(C)C)[C@H]3C[C@@H]2[C@@]23CC[C@@H](C)[C@@H]2CC[C@@]13C; InChIKey KZVSASHATZZHHJ-SBISLLLRSA-N

Synonyms: (+)-quiannulatene; (3R,3aS,5aR,7aS,10S,10aR,11aS,11bR)-3,5a,6,7a-tetramethyl-10-(propan-2-yl)-2,3,3a,4,5,5a,7,7a,8,9,10,10a,11,11a-tetradecahydro-1H-pentaleno[6a,1-a]-s-indacene

ChEBI 167518

Formed in:
- pendp <=> PPi + quiannulatene (rxn56185)
Consumed in:
- 3 O2 + quiannulatene + 3 reduced [NADPH--hemoprotein reductase] <=> 4 H2O + 4 H+ + quiannulatate + 3 oxidized [NADPH--hemoprotein reductase] (rxn56186)